Relations of Homo sapiens 3-acetamidopropanal in HumanCyc, through Pathway Commons
The pairs below are inferred automatically from reactions and complexes. Any citations are for those, not for the pair itself.

3-acetamidopropanal is produced from N(1),N(12)-diacetylsperminium(2+).